Errfi1, Cited2 mouse PMID:25976672
GO-CAM causal activity model. Organism: Mus musculus.

Activities:
1. activity of Errfi1 [mutant phenotype: PMID 25976672]
   is causally upstream of or within epithelial cell proliferation [mutant phenotype: PMID 25976672]
2. activity of Cited2 [mutant phenotype: PMID 25976672]
   is causally upstream of or within uterus development [mutant phenotype: PMID 25976672]
3. activity of Errfi1 [mutant phenotype: PMID 25976672]
   is causally upstream of or within gene expression [mutant phenotype: PMID 25976672]
4. activity of Errfi1 [mutant phenotype: PMID 25976672]
   is causally upstream of or within progesterone receptor signaling pathway [mutant phenotype: PMID 25976672]
5. activity of Errfi1 [mutant phenotype: PMID 25976672]
   is causally upstream of or within response to progesterone [mutant phenotype: PMID 25976672]
6. activity of Errfi1 [mutant phenotype: PMID 25976672]
   is causally upstream of or within cell cycle [mutant phenotype: PMID 25976672]

Gene products: Cited2, Errfi1